Possible Homo sapiens genes, matched automatically to the figure's text: TP53, GPX4, TFRC

Caption: Intracellular levels of iron, glutathione (GSH) and polyunsaturated fatty acids (PUFAs) influence ferroptosis. The abundant intracellular iron through the Fenton reaction can result in higher formation of hydroxyl radicals (•OH), the most reactive ROS (Reactive Oxygen Species) intermediates. These promote conversion of PUFAs into lipid hydroperoxides (L–OOH) that lead to ferroptosis. This process can be exacerbated pharmacologically by the inhibition of glutathione peroxidase 4 (GPX4), the enzyme responsible for L–OOH neutralization, by treatment with RAS selective lethal 3 (RSL3). Alternatively, GPX4 activity may be inhibited by a depletion of GSH via treatment with inhibitors of the system Xc− responsible for cystine uptake (such as erastin, sorafenib, glutamate and sulfasalazine) or with buthionine-sulfoximine (BSO), an inhibitor of the first reaction of GSH biosynthesis. The system Xc− is also transcriptionally repressed by p53. In addition, treatment with inhibitors of the mevalonate pathway, such as statins, affect GPX4 synthesis and stimulate ferroptosis. On the other hand, strategies to prevent ferroptosis include treatment with iron chelators such as deferoxamine (DFO) and neutralization of L-OOH by treatment with lipid peroxidation inhibitors (Ferrostatin-1) and antioxidant scavengers (GSH, Vitamin E).
Paper: Iron, Oxidative Damage and Ferroptosis in Rhabdomyosarcoma. Alessandro Fanzani, et al. Int J Mol Sci. 2017 Aug;18(8):1718. PMC5578108, F3
Pathway figure: Intracellular levels of iron, glutathione (GSH) and polyunsaturated fatty acids (PUFAs) influence ferroptosis
